# 20S methylosome and RG-containing Sm protein complex

Organism: Homo sapiens
Source: CORUM
Purification: cosedimentation through density gradient
Reference: PMID 11713266

Subunits (6):
- SNRPB (small nuclear ribonucleoprotein polypeptides B and B1): Small nuclear ribonucleoprotein-associated proteins B and B'
- SNRPD3 (small nuclear ribonucleoprotein D3 polypeptide): Small nuclear ribonucleoprotein Sm D3
- SNRPD1 (small nuclear ribonucleoprotein D1 polypeptide): Small nuclear ribonucleoprotein Sm D1
- CLNS1A (chloride nucleotide-sensitive channel 1A): Methylosome subunit pICln
- SNRPD2 (small nuclear ribonucleoprotein D2 polypeptide): Small nuclear ribonucleoprotein Sm D2
- PRMT5 (protein arginine methyltransferase 5): Protein arginine N-methyltransferase 5

Functions: cytoplasm; protein methylation; RNA splicing
